# References for The Carbon Nanotube (CarNT) Family (TC 1.D.64)

Bhaskara, R.M., S.M. Linker, M. Vögele, J. Köfinger, and G. Hummer. (2017). Carbon Nanotubes Mediate Fusion of Lipid Vesicles. ACS Nano. [Epub: Ahead of Print]
Chen, X., H. Zhang, R.H. Tunuguntla, and A. Noy. (2018). Silicon nanoribbon pH sensors protected by a barrier membrane with carbon nanotube porins. Nano Lett. [Epub: Ahead of Print]
Hicks, J.M., Y.C. Yao, S. Barber, N. Neate, J.A. Watts, A. Noy, and F.J. Rawson. (2021). Electric Field Induced Biomimetic Transmembrane Electron Transport Using Carbon Nanotube Porins. Small 17: e2102517.
Hummer, G., J.C. Rasaiah, and J.P. Noworyta. (2001). Water conduction through the hydrophobic channel of a carbon nanotube. Nature 414: 188-190.
Kafa, H., J.T. Wang, and K.T. Al-Jamal. (2016). Current Perspective of Carbon Nanotubes Application in Neurology. Int Rev Neurobiol 130: 229-263.
Li, T., L. Tang, K. Li, B. Liu, M.M. Xiao, N. Liu, W. Ni, Y. Li, Z. Zhang, and G.J. Zhang. (2023). Functionalized carbon nanotube field-effect transistor biosensor for highly sensitive detection of exosomal protein. Anal Chim Acta 1273: 341511.
Murali, V.S., R. Wang, C.A. Mikoryak, P. Pantano, and R.K. Draper. (2016). The impact of subcellular location on the near infrared-mediated thermal ablation of cells by targeted carbon nanotubes. Nanotechnology 27: 425102.
Neklyudov, V. and V. Freger. (2022). Putting together the puzzle of ion transfer in single-digit carbon nanotubes: mean-field meets. Nanoscale 14: 8677-8690.
Shen, Z., J. Wu, Y. Yu, S. Liu, W. Jiang, H. Nurmamat, and B. Wu. (2019). Comparison of cytotoxicity and membrane efflux pump inhibition in HepG2 cells induced by single-walled carbon nanotubes with different length and functional groups. Sci Rep 9: 7557.
Sun, Z., K. Ikemoto, T.M. Fukunaga, T. Koretsune, R. Arita, S. Sato, and H. Isobe. (2019). Finite phenine nanotubes with periodic vacancy defects. Science 363: 151-155.
Tran, I.C., R.H. Tunuguntla, K. Kim, J.R. Lee, T.M. Willey, T.M. Weiss, A. Noy, and T. van Buuren. (2016). Structure of Carbon Nanotube Porins in Lipid Bilayers: An in Situ Small-Angle X-ray Scattering (SAXS) Study. Nano Lett. [Epub: Ahead of Print]
Tunuguntla, R.H., , A.Y. Hu, , Y. Zhang, , and A. Noy,. (2018). Impact of PEG additives and pore rim functionalization on water transport through sub-1 nm carbon nanotube porins. Faraday Discuss 209: 359-369.
Tunuguntla, R.H., A. Escalada, V. A Frolov, and A. Noy. (2016). Synthesis, lipid membrane incorporation, and ion permeability testing of carbon nanotube porins. Nat Protoc 11: 2029-2047.
Valdivia, A. and C. Jaime. (2020). Carbon nanotube transmembrane channel formation and single-stranded DNA spontaneous internalization: a dissipative particle dynamics study. Soft Matter. [Epub: Ahead of Print]
Vögele, M., , J. Köfinger, , and G. Hummer,. (2018). Molecular dynamics simulations of carbon nanotube porins in lipid bilayers. Faraday Discuss 209: 341-358.
Yang, Y., S. Qiao, R. Jin, J. Zhou, and X. Quan. (2018). A novel anaerobic electrochemical membrane bioreactor with CNTs hollow fiber membrane cathode to mitigate membrane fouling and enhance energy recovery. Environ Sci Technol. [Epub: Ahead of Print]
Zhao, S., A.J. Gillen, Y. Li, and A. Noy. (2023). Sonochemical Synthesis and Ion Transport Properties of Surfactant-Stabilized Carbon Nanotube Porins. J Phys Chem Lett 9372-9376. [Epub: Ahead of Print]
Zuo, G., R. Shen, S. Ma, and W. Guo. (2010). Transport properties of single-file water molecules inside a carbon nanotube biomimicking water channel. ACS Nano 4: 205-210.